A compound

Properties
  Formula: C8H16N2OS2
  Exact mass: 220.0704
  Mol weight: 220.36

Classification
  Pesticides > Obsolete pesticides > Fungicides > Others

Name of this compound: Carbamorph
KEGG compound C18923

Cross-references
  CAS: 31848-11-0
  PubChem: 124489595
  ChEBI: 82065
